(S)-Cheilanthifoline (cpd03079) in ModelSEED biochemistry

formula C19H19NO4, charge 0, mass 325.0; SMILES COc1cc2c(cc1O)[C@@H]1Cc3ccc4c(c3CN1CC2)OCO4; InChIKey FVXCQULKSPVRPK-HNNXBMFYSA-N

Synonyms: (6aS)-6, 6a, 11,14-tetrahydro-8-methoxy-12H-benzo[a]-1,3-benzodioxolo[4, 5-g]quinolizim-9-ol; (6aS)-6,6a,11,14-Tetrahydro-8-methoxy-12H-benzo[a]-1,3- benzodioxolo[4,5-g]quinolizim-9-ol; (6aS)-6,6a,11,14-Tetrahydro-8-methoxy-12H-benzo[a]-1,3-benzodioxolo[4,5-g]quinolizim-9-ol; (6aS)-6,6a,11,14-tetrahydro-8-methoxy-12H-benzo[a]-1,3-benzodioxolo[4,5-g]quinolizim-9-ol; (6aS)-9-methoxy-6,11,12,14-tetrahydro-2H,6aH-[1,3]dioxolo[4,5-h]isoquino[2,1-b]isoquinolin-8-ol; S-cheilanthifoline

KEGG C05174; MetaCyc S-CHEILANTHIFOLINE; ChEBI 16233

Formed in:
- NADPH + O2 + H+ + (S)-Scoulerine => 2 H2O + NADP + (S)-Cheilanthifoline (rxn02712, EC 1.14.21.2)
- O2 + (S)-Scoulerine + Reduced flavin <=> 2 H2O + H+ + (S)-Cheilanthifoline + Flavin (rxn44672, EC 1.14.19.65)
- O2 + (S)-Scoulerine + reduced [NADPH--hemoprotein reductase] <=> 2 H2O + H+ + (S)-Cheilanthifoline + oxidized [NADPH--hemoprotein reductase] (rxn49352)
Consumed in:
- NADPH + O2 + H+ + (S)-Cheilanthifoline => 2 H2O + NADP + Stylopine (rxn03206, EC 1.14.21.1)
- O2 + (S)-Cheilanthifoline + Reduced flavin <=> 2 H2O + H+ + Stylopine + Flavin (rxn47894, EC 1.14.19.64)
- O2 + (S)-Cheilanthifoline + reduced [NADPH--hemoprotein reductase] <=> 2 H2O + H+ + Stylopine + oxidized [NADPH--hemoprotein reductase] (rxn48857)
- 2 O2 + H+ + (S)-Cheilanthifoline => 2 H2O2 + dehydrocheilanthifoline (rxn60099)